Ppp1r15a (MGI:MGI:1927072)
GO-CAM causal activity model. Organism: Mus musculus.

Annotated activities:
- Ppp1r15a acts causally upstream of or within endoplasmic reticulum unfolded protein response [mutant phenotype: PMID 15601821]